Type: complex
Organism: Homo sapiens

Curated causal relations that act on it:
1. MLL Fusion (fusion protein) up-regulates the activity of [this complex] by binding.
  Evidence (PMID 19956800; Homo sapiens, B-lymphoblast cell line): Although the complex was initially termed ENL associated proteins (EAP), we now propose to redefine EAP as ''elongation assisting proteins'' to better reflect the function of this protein complex. In this report, we present evidence that the most frequently occurring MLL fusion proteins exploit molecular control mechanisms of transcriptional elongation to transform hematopoietic cells. MLL fusions become incorporated into an ''elongation assisting protein'' complex, recruit it to their respective target genes, and enforce ectopic transcription.
2. MLL-AF4 (fusion protein) up-regulates the activity of [this complex] by binding.
  Evidence (PMID 19956800; Homo sapiens, B-lymphoblast cell line): Although the complex was initially termed ENL associated proteins (EAP), we now propose to redefine EAP as ''elongation assisting proteins'' to better reflect the function of this protein complex. In this report, we present evidence that the most frequently occurring MLL fusion proteins exploit molecular control mechanisms of transcriptional elongation to transform hematopoietic cells. MLL fusions become incorporated into an ''elongation assisting protein'' complex, recruit it to their respective target genes, and enforce ectopic transcription.
3. MLL-AF9 (fusion protein) up-regulates the activity of [this complex] by binding.
  Evidence (PMID 19956800; Homo sapiens, B-lymphoblast cell line): Although the complex was initially termed ENL associated proteins (EAP), we now propose to redefine EAP as ''elongation assisting proteins'' to better reflect the function of this protein complex. In this report, we present evidence that the most frequently occurring MLL fusion proteins exploit molecular control mechanisms of transcriptional elongation to transform hematopoietic cells. MLL fusions become incorporated into an ''elongation assisting protein'' complex, recruit it to their respective target genes, and enforce ectopic transcription.
4. MLL-ENL (fusion protein) up-regulates the activity of [this complex] by binding.
  Evidence (PMID 19956800; Homo sapiens, B-lymphoblast cell line): Although the complex was initially termed ENL associated proteins (EAP), we now propose to redefine EAP as ''elongation assisting proteins'' to better reflect the function of this protein complex. In this report, we present evidence that the most frequently occurring MLL fusion proteins exploit molecular control mechanisms of transcriptional elongation to transform hematopoietic cells. MLL fusions become incorporated into an ''elongation assisting protein'' complex, recruit it to their respective target genes, and enforce ectopic transcription.
5. AFF1 (AF4/FMR2 family member 1) is a component of [this complex].
  Evidence (PMID 20153263; Homo sapiens, K-562 cell; 1): These data demonstrate that AF4, AF5q31 and ENL associate in an endogenous higher-order complex (hereafter referred to as AEP for the AF4 family/ENL family/P-TEFb complex) containing P-TEFb in hematopoietic lineage cells.
6. AFF4 (AF4/FMR2 family member 4) is a component of [this complex].
  Evidence (PMID 20153263; Homo sapiens, K-562 cell; 1): These data demonstrate that AF4, AF5q31 and ENL associate in an endogenous higher-order complex (hereafter referred to as AEP for the AF4 family/ENL family/P-TEFb complex) containing P-TEFb in hematopoietic lineage cells.
7. MLLT1 (Protein ENL) is a component of [this complex].
  Evidence (PMID 20153263; Homo sapiens, K-562 cell; 1): These data demonstrate that AF4, AF5q31 and ENL associate in an endogenous higher-order complex (hereafter referred to as AEP for the AF4 family/ENL family/P-TEFb complex) containing P-TEFb in hematopoietic lineage cells.
8. P-TEFb (complex: CCNT1, CDK9) is a component of [this complex].
  Evidence (PMID 20153263; Homo sapiens): These data demonstrate that AF4, AF5q31 and ENL associate in an endogenous higher-order complex (hereafter referred to as AEP for the AF4 family/ENL family/P-TEFb complex) containing P-TEFb in hematopoietic lineage cells.

Regulated entity: AEP complex
Identifier: SIGNOR-C117
Members: AFF1, MLLT1, AFF4, P-TEFb